Type: synthetic organic

Targets:
1. RAR-related orphan receptor-α [RORA] (agonist; pKd 5.4; human; PMID 19470764)
2. RAR-related orphan receptor-β [RORB] (agonist, selective; pKd 6.8; human; PMID 19470764)

Ligand: CD2314